Pathway figure: Novel drug target identification for the treatment of dementia using multi-relational association mining
Paper: Novel drug target identification for the treatment of dementia using multi-relational association mining. Thanh-Phuong Nguyen, et al. Sci Rep. 2015;5:11104. PMC4495601, F7
Text mining of the figure suggests these Homo sapiens genes: DAO, NGF, NTM, MPI, GRB2, MOS, FLNA, ERI1, TRAF2, FAS, DAXX, MAX, CD14, TAB2, ECSIT, NLK

Caption: The pathway is enriched with predicted drug targets proteins, labeled in pink. In blue are labeled the drug targets for dementia.
